Organism: Saccharomyces cerevisiae S288C

Components:
1. HSE1 (Class E vacuolar protein-sorting machinery protein HSE1, UniProt P38753)
2. VPS27 (Vacuolar protein sorting-associated protein 27, UniProt P40343)

Evidence: physical interaction evidence used in manual assertion (ECO:0000353); intact:EBI-15843724
References: PMID 17450176

Complex: ESCRT-0 complex
Complex Portal accession: CPX-1622
Also called: ESCRT0 complex; Endosomal sorting complex required for transport-0 complex.

The ESCRT machinery consists of ESCRT-0 (this complex), -I (CPX-940), -II (CPX-1623), -III (CPX-1624) and -IV (VPS4 complex, CPX-334) and is required for the downregulation of cell-surface receptors and for the final membrane scission step during endocytosis. ESCRT-0 binds PI3P on endosomes and ubiquitinated cargo via VPS27, recruiting clathrin and sequestering ubiquitylated cargo in clathrin-coated microdomains. HSE1 recruits ESCRT-1 and initiates the multivesicular body (MVB) pathway.

Gene Ontology: ESCRT-0 complex (GO:0033565); ubiquitin binding (GO:0043130); ubiquitin-dependent protein catabolic process via the multivesicular body sorting pathway (GO:0043162)